CFLAR (Homo sapiens): relations recorded in NCI Pathway Interaction Database
These relations were computed from reaction records, so a cited paper may support only one of the underlying steps.

CFLAR changes the state of CASP8 [PMID 8681376, 9184224, 9311998, 9721089, 10783243, 10894160 and 13 more].